Organism: Saccharomyces cerevisiae
Source: iPTMnet
Note: the organism is that of the substrates

Substrates (phosphorylation sites) (14):
- ASG1 (Asg1p): S166 (UniProt); PMID 18407956
- CBF1 (Cbf1p): S45 (UniProt); PMID 18407956
- DPB4 (DNA polymerase epsilon noncatalytic subunit): S183 (UniProt); PMID 18407956
- ENP1 (snoRNA-binding rRNA-processing protein ENP1): S172 (UniProt); PMID 18407956
- HSP12 (lipid-binding protein HSP12): S21 (UniProt); PMID 17287358
- MLH1 (mismatch repair ATPase MLH1): S441 (UniProt); PMID 18407956
- RFA1 (replication factor A subunit protein RFA1): S178 (UniProt); PMID 18407956
- SLX4 (Slx4p): S289 (UniProt); S329 (UniProt); T72 (UniProt); PMID 17636031
- SPN1 (transcription factor SPN1): S23 (UniProt); PMID 17330950
- SPT7 (SAGA histone acetyltransferase complex subunit SPT7): T78 (UniProt); PMID 18407956
- SUM1 (Sum1p): S712 (UniProt); PMID 19779198
- TRM8 (tRNA (guanine46-N7)-methyltransferase): S7 (UniProt); PMID 18407956
- VMA2 (H(+)-transporting V1 sector ATPase subunit B): S511 (UniProt); PMID 17330950
- YSH1 (cleavage polyadenylation factor subunit YSH1): S517 (UniProt); PMID 18407956

Enzyme: ATR
